Thiamine diphosphate biosynthesis in Escherichia coli (strain SMS-3-5 / SECEC)

Class: Cofactor biosynthesis

Member: Phosphomethylpyrimidine synthase, gene thiC (EcSMS35_4442), UniProt B1LNU6, EC 4.1.99.17
  5-amino-1-(5-phospho-beta-D-ribosyl)imidazole + S-adenosyl-L-methionine = 4-amino-2-methyl-5-(phosphooxymethyl)pyrimidine + CO + 5'-deoxyadenosine + formate + L-methionine + 3 H(+) [RHEA:24840]
  Cofactors: [4Fe-4S] cluster
  Evidence for the pathway: by sequence model
Member: tRNA sulfurtransferase, gene thiI (EcSMS35_0459), UniProt B1LJH3, EC 2.8.1.4
  [ThiI sulfur-carrier protein]-S-sulfanyl-L-cysteine + a uridine in tRNA + 2 reduced [2Fe-2S]-[ferredoxin] + ATP + H(+) = [ThiI sulfur-carrier protein]-L-cysteine + a 4-thiouridine in tRNA + 2 oxidized [2Fe-2S]-[ferredoxin] + AMP + diphosphate [RHEA:24176]
  [ThiS sulfur-carrier protein]-C-terminal Gly-Gly-AMP + S-sulfanyl-L-cysteinyl-[cysteine desulfurase] + AH2 = [ThiS sulfur-carrier protein]-C-terminal-Gly-aminoethanethioate + L-cysteinyl-[cysteine desulfurase] + A + AMP + 2 H(+) [RHEA:43340]
  Location: Cytoplasm
  Function: Catalyzes the ATP-dependent transfer of a sulfur to tRNA to produce 4-thiouridine in position 8 of tRNAs, which functions as a near-UV photosensor. Also catalyzes the transfer of sulfur to the sulfur carrier protein ThiS, forming ThiS-thiocarboxylate. This is a step in the synthesis of thiazole, in the thiamine biosynthesis pathway. The sulfur is donated as persulfide by IscS.
  Evidence for the pathway: by sequence model

Sub-pathway: 4-methyl-5-(2-phosphoethyl)-thiazole from 5-(2-hydroxyethyl)-4-methylthiazole
Step 1 of 1: Hydroxyethylthiazole kinase, gene thiM (EcSMS35_0960), UniProt B1LN84, EC 2.7.1.50
  5-(2-hydroxyethyl)-4-methylthiazole + ATP = 4-methyl-5-(2-phosphooxyethyl)-thiazole + ADP + H(+) [RHEA:24212]
  Cofactors: Mg(2+)
  Function: Catalyzes the phosphorylation of the hydroxyl group of 4-methyl-5-beta-hydroxyethylthiazole (THZ).
  Evidence for the pathway: by sequence model

Sub-pathway: thiamine phosphate from thiamine
Step 1 of 1: Thiamine kinase, gene thiK (EcSMS35_2020), UniProt B1LI38, EC 2.7.1.89
  thiamine + ATP => thiamine phosphate + ADP + H(+) [RHEA:12012]
  Function: Catalyzes the ATP-dependent phosphorylation of thiamine to thiamine phosphate. Is involved in thiamine salvage.
  Evidence for the pathway: by sequence model
